dusp27 (ZFIN:ZDB-GENE-140513-1)
GO-CAM causal activity model. Organism: Danio rerio.

Annotated activities:
- styxl2 acts causally upstream of or within skeletal myofibril assembly [mutant phenotype: PMID 24203884]